MV V/P/C to IFN signaling pathway
KEGG network element N00694, Homo sapiens
Type: Pathogen

## Definition
(V,P,C) -| (STAT1+STAT2+IRF9)

## Steps
1) (V,P,C) inhibits (STAT1+STAT2+IRF9).

## Perturbants
K22281 (V)  V; measles non-structural protein V
K19377 (P)  P; Morbillivirus phosphoprotein
K22280 (C)  C; measles protein C

## Genes
STAT1; signal transducer and activator of transcription 1 (GeneID 6772)
STAT2; signal transducer and activator of transcription 2 (GeneID 6773)
IRF9; interferon regulatory factor 9 (GeneID 10379)

## Network maps
TLR signaling (nt06517)
Measles virus (MV) (nt06169)

## Pathways
Measles (hsa05162)

## Diseases
Measles (H00394)

## References
Jiang Y et al. Host-Pathogen Interactions in Measles Virus Replication and Anti-Viral Immunity. Viruses 8:308 (2016) doi:10.3390/v8110308
Delpeut S et al. Host factors and measles virus replication. Curr Opin Virol 2:773-83 (2012) doi:10.1016/j.coviro.2012.10.008
Caignard G et al. Inhibition of IFN-alpha/beta signaling by two discrete peptides within measles virus V protein that specifically bind STAT1 and STAT2. Virology 383:112-20 (2009) doi:10.1016/j.virol.2008.10.014
Devaux P et al. Tyrosine 110 in the measles virus phosphoprotein is required to block STAT1 phosphorylation. Virology 360:72-83 (2007) doi:10.1016/j.virol.2006.09.049
Yokota S et al. Measles virus C protein suppresses gamma-activated factor formation and virus-induced cell growth arrest. Virology 414:74-82 (2011) doi:10.1016/j.virol.2011.03.010
